Cdk14 (MGI:MGI:894318)
Organism: Mus musculus
Type: Gene Ontology causal activity model

Annotated activities:
- Cdk14 has protein kinase activity [direct assay: PMID 9202329]
- Cdk14 has protein serine/threonine kinase activity [sequence similarity: PMID 9547506]
Other statements:
- Cdk14 (located in cytoplasm (part of motor neuron; part of spinal cord)) [direct assay: PMID 9202329]
- Cdk14 (located in cytosol (part of brain)) [direct assay: PMID 9202329]
- Cdk14 (located in nucleus (part of motor neuron; part of spinal cord)) [direct assay: PMID 9202329]